Tetrahydrofolate interconversion in Bacillus velezensis (strain DSM 23117 / BGSC 10A6 / LMG 26770 / FZB42) (Bacillus amyloliquefaciens subsp. plantarum)

Class: One-carbon metabolism

Member: Bifunctional protein FolD, gene folD (RBAM_022640), UniProt A7Z6J9, EC 1.5.1.5, 3.5.4.9
  (6R)-5,10-methylene-5,6,7,8-tetrahydrofolate + NADP(+) = (6R)-5,10-methenyltetrahydrofolate + NADPH [RHEA:22812]
  (6R)-5,10-methenyltetrahydrofolate + H2O = (6R)-10-formyltetrahydrofolate + H(+) [RHEA:23700]
  Function: Catalyzes the oxidation of 5,10-methylenetetrahydrofolate to 5,10-methenyltetrahydrofolate and then the hydrolysis of 5,10-methenyltetrahydrofolate to 10-formyltetrahydrofolate.
  Evidence for the pathway: by sequence model
Member: Serine hydroxymethyltransferase, gene glyA (RBAM_034060), UniProt A7Z9Q9, EC 2.1.2.1
  (6R)-5,10-methylene-5,6,7,8-tetrahydrofolate + glycine + H2O = (6S)-5,6,7,8-tetrahydrofolate + L-serine [RHEA:15481]
  Cofactors: pyridoxal 5'-phosphate
  Location: Cytoplasm
  Evidence for the pathway: by sequence model
